Causal activity model. Organism: Xenopus laevis.

1. activity of anks1a.L [mutant phenotype: PMID 3504787]
   input: cep43.L [PMID 33504787]
   is causally upstream of or within step 2 (maintenance of ciliary planar beating movement pattern) [mutant phenotype: PMID 3504787]
2. maintenance of ciliary planar beating movement pattern
   is causally upstream of or within cilium movement [mutant phenotype: PMID 3504787]
Other statements:
- cep43.L (part of centriolar subdistal appendage (part of ciliary basal body (part of motile cilium))) [fluorescence: PMID 33504787]

Gene products: anks1a.L, cep43.L

Model: XB-ART-57777: The molecular dynamics of subdistal appendages in multi-ciliated cells. PMID:33504787